Reaction: CDPcholine + N-Acylsphingosine <-> CMP + Sphingomyelin (SABIO-RK)
Pathways: Metabolic pathways; Sphingolipid metabolism
KEGG Reaction: R01891